Reaction: NAD+ + erythro-1,2,3-Octanetriol <-> Unknown + NADH + H+ (SABIO-RK)

Ovis aries: L-iditol 2-dehydrogenase (EC 1.1.1.14), SORD (P07846). Source: Substrate specificity of sheep liver sorbitol dehydrogenase (PMID 9461546).
  erythro-1,2,3-Octanetriol + NAD+ => H+ + NADH + Unknown; tissue liver; pH 7.4, 23.5 °C; concentration(erythro-1,2,3-Octanetriol) 0.0046 to 0.115 M, kcat/Km(erythro-1,2,3-Octanetriol) 8700 M^-1 s^-1, concentration(NAD+) 0.001 M, Km(erythro-1,2,3-Octanetriol) 0.023 M, kcat 0.2 s^-1
  erythro-1,2,3-Octanetriol + NAD+ => Unknown + H+ + NADH; tissue liver; pH 9.9, 23.5 °C; kcat/Km(erythro-1,2,3-Octanetriol) 6.5e+04 M^-1 s^-1, kcat 1.7 s^-1, concentration(NAD+) 0.001 M, concentration(erythro-1,2,3-Octanetriol) 0.005 to 0.08 M, Km(erythro-1,2,3-Octanetriol) 0.026 M